Organism: Homo sapiens

Subunits:
FERM, RhoGEF and pleckstrin domain-containing protein 2 (FARP2, UniProt O94887). Rho-guanine nucleotide exchange factor that activates RAC1. Plays a role in the response to class 3 semaphorins and remodeling of the actin cytoskeleton
Neuropilin-1 (NRP1, UniProt O14786). The membrane-bound isoform 1 is a receptor involved in the development of the cardiovascular system, in angiogenesis, in the formation of certain neuronal circuits and in organogenesis outside the nervous system. It mediates the chemorepulsant activity of semaphorins. It binds to semaphorin 3A, The PLGF-2 isoform of PGF, The VEGF-165 isoform of VEGF and VEGF-B. Coexpression with KDR results in increased VEGF-165 binding to KDR as well as increased chemotaxis. It may regulate VEGF-induced angiogenesis.
Plexin-A2 (PLXNA2, UniProt O75051). Coreceptor for SEMA3A and SEMA6A. Necessary for signaling by SEMA6A and class 3 semaphorins and subsequent remodeling of the cytoskeleton. Plays a role in axon guidance, invasive growth and cell migration. Class 3 semaphorins bind to a complex composed of a neuropilin and a plexin. The plexin modulates the affinity of the complex for specific semaphorins, and its cytoplasmic domain is required for the activation of down-stream signaling events in the cytoplasm (By similarity).

Enzyme or complex: FARP2-NRP1-PlexinA2 complex